salvigenin biosynthesis

Source: MetaCyc pathway diagram

Identifier: PWY-7325

Processes:
1. NADPH + O2 + (2S)-naringenin => apigenin + 2 H2O + NADP+
   catalysed by: flavone synthase II (inhibited by Fe2+, ancymidol); apigenin synthase
2. apigenin + SAM => genkwanin + SAH
   catalysed by: flavonoid 7-O-methyltransferase (inhibited by genkwanin); flavonoid 7-O-methyltransferase
3. H+ + NADPH + genkwanin + O2 => H2O + scutellarein 7-methyl ether + NADP+
   catalysed by: flavone-6-hydroxylase; genkwanin 6-hydroxylase (inhibited by genkwanin)
4. scutellarein 7-methyl ether + SAM => SAH + H+ + cirsimaritin
   catalysed by: flavonoid 6-O-methyltransferase (inhibited by cirsimaritin); flavonoid 6-O-methyltransferase
5. cirsimaritin + SAM => salvigenin + H+ + SAH
   catalysed by: flavonoid 4'-O-methyltransferase
6. SAM + genkwanin => apigenin-7,4'-dimethyl ether + SAH + H+
   catalysed by: flavonoid 4'-O-methyltransferase; flavonoid 4'-O-methyltransferase (inhibited by genkwanin)
7. NADPH + apigenin-7,4'-dimethyl ether + H+ + O2 => H2O + ladanein + NADP+
   catalysed by: flavone-6-hydroxylase; genkwanin 6-hydroxylase (inhibited by apigenin-7,4'-dimethyl ether)
8. SAM + scutellarein 7-methyl ether => SAH + ladanein + H+
   catalysed by: flavonoid 4'-O-methyltransferase
9. ladanein + SAM => SAH + salvigenin + H+
   catalysed by: flavonoid 6-O-methyltransferase
